The fate of albitiazolium and choline in the P
Transport and pharmacodynamics of albitiazolium, an antimalarial drug candidate. S Wein, et al. Br J Pharmacol. 2012 Aug;166(8):2263-2276. PMC3437492, Figure 7

The fate of albitiazolium and choline in the P. falciparum-infected erythrocyte and albitiazolium-induced inhibition of PC biosynthesis. Choline enters the infected erythrocyte essentially through the erythrocyte choline carrier and a small amount via furosemide-sensitive NPPs. Choline is then transported into the parasite by the parasite choline carrier and used to synthesize PC via the Kennedy pathway. The choline analogue albitiazolium enters the infected erythrocyte via furosemide-sensitive NPPs and a furosemide-insensitive pathway. Albitiazolium inhibits choline transport by the erythrocyte choline carrier but is not transported by it. The choline analogue is taken up by the parasite via the parasite choline carrier, thus inhibiting choline transport. Albitiazolium is accumulated in the parasite and exerts its activity principally on the different steps of the de novo PC biosynthesis pathway. It should be noted that albitiazolium is abbreviated to ‘T3’ for convenience in this diagram.

Candidate Homo sapiens genes, from OCR of the figure and alias matching: POMC
